Possible Homo sapiens genes, matched automatically to the figure's text: IFNG, JAK1, JAK2, STAT1

Caption: IFN-γ signaling pathway showing the defects in the human fibroblast mutants B3, B9, and B10.
Paper: Replication of Toxoplasma gondii, but Not Trypanosoma cruzi, Is Regulated in Human Fibroblasts Activated with Gamma  Interferon: Requirement of a Functional  JAK/STAT Pathway. Isabela Penna Cerávolo, et al. Infect Immun. 1999 May;67(5):2233-2240. PMC115962, F5
Pathway figure: IFNG signaling pathway showing the defects in the human fibroblast mutants B3, B9, and B10
